Itga4+Itgb1
Organism: Mus musculus

Receptors in cell-cell communication lists:
Vcam1 (Vascular cell adhesion protein 1): listed by Baccin 2020, CellChatDB v2; VCAM signalling; cell-cell contact; KEGG: mmu04514; membrane ligand; curators' verdict: correct; PMID 16988024
Cd14 (Monocyte differentiation antigen CD14): listed by Baccin 2020; membrane ligand; curators' verdict: correct; PMID 17274987
Icam4 (Intercellular adhesion molecule 4): listed by Baccin 2020; membrane ligand; curators' verdict: correct; PMID 16988024
Jam2 (Junctional adhesion molecule B): listed by Baccin 2020; membrane ligand; curators' verdict: correct
Madcam1 (Mucosal addressin cell adhesion molecule 1): listed by Baccin 2020; membrane ligand; curators' verdict: correct; PMID 16988024